MNXR193157: reaction in the MetaNetX namespace

Reaction: NADH (MNXM10) + 3-oxochol-4-en-22-oate (MNXM14613) + 2 H(+) (MNXM1) = 3,23-dioxo-23,24-bisnorchol-4-ene (MNXM1132341) + NAD(+) (MNXM8) + H2O (WATER)
Mass and charge balanced.
EC numbers: 1.2.1

The same reaction in each source database:
- MetaCyc RXN-21474: 3,23-dioxo-23,24-bisnorchol-4-ene + H2O + NAD+ => 3-oxo-23,24-bisnorchol-4-en-22-oate + NADH + 2 H+
